MNXR133996: reaction in the MetaNetX namespace

Reaction: L-alanine (MNXM1105732) + succinate (MNXM25) = N-Succinyl-L-alanine (MNXM164975) + H2O (WATER)
Not balanced or not checked.
Compounds:
- L-alanine (MNXM1105732; chebi:57972), C3H7NO2, charge 0, SMILES C[C@H]([NH3+])C(=O)[O-]
- succinate (MNXM25; chebi:30031), C4H4O4, charge -2, SMILES O=C([O-])CCC(=O)[O-]
- N-Succinyl-L-alanine (MNXM164975; sabiorkM:24569)
- H2O (WATER; mnx:WATER), H2O, charge 0, SMILES [H]O[H]
EC numbers: 3.5.1

The same reaction in each source database:
- SABIO-RK 9784: H2O + N-Succinyl-L-alanine = L-Alanine + Succinate
